Reaction: H2O + 3'-L-Leucyl-floxuridine <-> L-Leucine + 5-Fluorodeoxyuridine (SABIO-RK)
MetaNetX Reaction: MNXR131303

Sus scrofa: carboxylesterase (EC 3.1.1.1), Q29550. Source: Nucleoside ester prodrug substrate specificity of liver carboxylesterase (PMID 16223870).
  3'-L-Leucyl-floxuridine + H2O => L-Leucine + 5-Fluorodeoxyuridine; tissue liver; pH 7.4, 37 °C; kcat 0.2417 ± 0.01167 s^-1, concentration(3'-L-Leucyl-floxuridine) 7.8e-05 to 0.005 M, concentration(unknown compound) 0.044 mg/ml, kcat/Km(3'-L-Leucyl-floxuridine) 165 M^-1 s^-1, Km(3'-L-Leucyl-floxuridine) 0.00146 ± 0.00022 M, Vmax 1.167e-05 ± 5e-07 mol s^-1 g^-1